MNXR201285: reaction in the MetaNetX namespace

Reaction: 2-oxoglutarate (MNXM1368744) + (S)-serinol phosphate (MNXM1375198) = L-glutamate (MNXM741173) + dihydroxyacetone phosphate (MNXM77)
Mass and charge balanced.
Compounds:
- 2-oxoglutarate (MNXM1368744; chebi:16810), C5H4O5, charge -2, SMILES O=C([O-])CCC(=O)C(=O)[O-]
- (S)-serinol phosphate (MNXM1375198; chebi:184377), C3H9NO5P, charge -1, SMILES [NH3+][C@@H](CO)COP(=O)([O-])[O-]
- L-glutamate (MNXM741173; chebi:29985), C5H8NO4, charge -1, SMILES [NH3+][C@@H](CCC(=O)[O-])C(=O)[O-]
- dihydroxyacetone phosphate (MNXM77; chebi:57642), C3H5O6P, charge -2, SMILES O=C(CO)COP(=O)([O-])[O-]

The same reaction in each source database:
- Rhea 69552: dihydroxyacetone phosphate + L-glutamate = (S)-serinol phosphate + 2-oxoglutarate
